Relations between molecules in a Homo sapiens pathway from KEGG.
The pairs below are inferred automatically from reactions and complexes. Any citations are for those, not for the pair itself.

LIPT1 catalyses a step that precedes the step catalysed by LIPT2.
LIPT2 catalyses a step that precedes the step catalysed by LIPT1.
Each of apoprotein, Protein N6-(lipoyl)lysine is consumed under control of LIPT1, LIPT2.
Each of adenosine 5'-monophosphate, lipoyl-AMP is consumed under control of LIPT1.
Each of holo-[acyl-carrier protein], Lipoyl-[acp] is consumed under control of LIPT2.
apoprotein is used to produce Protein N6-(lipoyl)lysine, adenosine 5'-monophosphate, holo-[acyl-carrier protein].
adenosine 5'-monophosphate is used to produce apoprotein, lipoyl-AMP.
holo-[acyl-carrier protein] is used to produce Lipoyl-[acp], apoprotein.
lipoyl-AMP is used to produce Protein N6-(lipoyl)lysine, adenosine 5'-monophosphate.
Protein N6-(lipoyl)lysine is used to produce Lipoyl-[acp], apoprotein, lipoyl-AMP.
Lipoyl-[acp] is used to produce Protein N6-(lipoyl)lysine, holo-[acyl-carrier protein].
LIPT1 controls production of Protein N6-(lipoyl)lysine, adenosine 5'-monophosphate, apoprotein, lipoyl-AMP.
LIPT2 controls production of Lipoyl-[acp], Protein N6-(lipoyl)lysine, apoprotein, holo-[acyl-carrier protein].
apoprotein reacts with Lipoyl-[acp], lipoyl-AMP.
Each of adenosine 5'-monophosphate, holo-[acyl-carrier protein] reacts with Protein N6-(lipoyl)lysine.

Genes (2): LIPT1, LIPT2
Small molecules (6): Lipoyl-[acp]; Protein N6-(lipoyl)lysine; adenosine 5'-monophosphate; apoprotein; holo-[acyl-carrier protein]; lipoyl-AMP

Pathway: Lipoic acid metabolism
Linked maps: Fatty acid biosynthesis